nicotine imine
organism not stated, Comparative Toxicogenomics Database, MeSH C034629

Nicotine imine results in decreased activity of protein:
- CYP2A13, CYP2A6 (PMID 25221795)
